DRD2 (dopamine receptor D2)
Signalling relations curated in SPIKE. Organism: Homo sapiens.

Member of: Rhodopsin-alpha (family)
Interacts with: PPP1R9B [PMID 17464283]; SLC6A3 [PMID 17380124]